Organism: Coxiella burnetii (strain CbuK_Q154) (Coxiella burnetii (strain Q154))

Member: S-adenosylmethionine:tRNA ribosyltransferase-isomerase, gene queA (CbuK_1065), UniProt B6J7L9, EC 2.4.99.17
  7-aminomethyl-7-carbaguanosine(34) in tRNA + S-adenosyl-L-methionine = epoxyqueuosine(34) in tRNA + adenine + L-methionine + 2 H(+) [RHEA:32155]
  Location: Cytoplasm
  Evidence for the pathway: by sequence model
Member: NADPH-dependent 7-cyano-7-deazaguanine reductase, gene queF (CbuK_1901), UniProt B6J5I5, EC 1.7.1.13
  7-aminomethyl-7-carbaguanine + 2 NADP(+) = 7-cyano-7-carbaguanine + 2 NADPH + 3 H(+) [RHEA:13409]
  Location: Cytoplasm
  Evidence for the pathway: by sequence model

Pathway: tRNA-queuosine biosynthesis (trna modification) in Coxiella burnetii (strain CbuK_Q154) (Coxiella burnetii (strain Q154)).
